LPS signal transduction via the MyD88-dependent pathway
Novel Pharmacologic Approaches to the Management of Sepsis: Targeting the Host Inflammatory Response. Derek S. Wheeler, et al. Recent Pat Inflamm Allergy Drug Discov. ;3(2):96-112. PMC2754156, Figure 3

Automatic matches of the figure's words to Homo sapiens gene names (unchecked): LBP, CD14, TIRAP, MYD88, IRAK4, TRAF6
